Organism: Homo sapiens

Regulation collected from pathway and interaction resources:
AR (Androgen receptor) regulates transcription of [this gene product] [HTRIdb; PMID 20610535]

Intercellular roles and location: ecm, ecm regulator, extracellular, intracellular, transmembrane

Target: SERPINB12
Identifier: Q96P63
Protein name: Serpin B12